Surfactant metabolism

Organism: Homo sapiens
Source: Reactome R-HSA-5683826

Part of: Metabolism of proteins

The alveolar region of the lung creates an extensive epithelial surface that mediates the transfer of oxygen and carbon dioxide required for respiration after birth. Type I epithelial cells form the alveolar surface and mediate gaseous exchange. Type II epithelial cells secrete pulmonary surfactant, a lipoprotein complex that forms a thin interfacial film, lowering surface tension at the air-liquid interface in alveoli and maintaining the structural integrity of alveoli, preventing their collapse at low volumes (Agassandian & Mallampalli 2013). Surfactant production is increased prior to birth, in preparation for air breathing at birth (Hallman 2013). Pre-term infants, where type II epithelial cells are not fully differentiated yet, can produce insufficient surfactant and result in respiratory distress syndrome. Surfactant is composed primarily of phospholipids enriched in phosphatidylcholine (PC) and phosphatidylglycerol (PG) (Agassandian & Mallampalli 2013) and the pulmonary collectins, termed surfactant proteins A, B, C and D (SFTPA-D). They influence surfactant homeostasis, contributing to the physical structures of lipids in the alveoli and to the regulation of surfactant function and metabolism. They are directly secreted from alveolar type II cells into the airway to function as part of the surfactant. SFTPA and D are large, hydrophilic proteins while SFTPB and C are small, very hydrophobic proteins (Johansson et al. 1994). In addition to their surfactant functions, SFTPA and D play important roles in innate host defense by binding and clearing invading microbes from the lung (Kingma & Whitsett 2006). Nuclear regulation, transport, metabolism, reutilisation and degradation of surfactant are described here (Ikegami 2006, Boggaram 2009, Whitsett et al. 2010). Mutations in genes involved in these processes can result in respiratory distress syndrome, lung proteinosis, interstitial lung diseases and chronic lung diseases (Perez-Gil & Weaver 2010, Whitsett et al. 2010, Akella & Deshpande 2013, Jo 2014).
References, PMID: 19037882, 23026158, 23441475, 23736009, 8162991, 24868212, 19824815, 20551227, 16580255, 16423266

Steps, following the curated links (steps without a link are placed after those that make their inputs):

Reaction 1: CCDC59 binds TTF1
Surfactant proteins B and C (SFTPB and C) are small hydrophobic surfactant proteins that maintain surface tension in alveoli. Both SFTPB and C are regulated by a key factor, transcription termination factor 1 (TTF1), in lung cells (Evers & Grummt 1995). Thyroid transcription factor 1-associated protein 26 (CCDC59 aka TAP26, BR22) (Yang et al. 2003) binds to TTF1 and enhances TTF1-transactivated SFTPB and C promoter activity (Yang et al. 2006).
Reaction: CCDC59 + TTF1 => CCDC59:TTF1
Takes place in: nucleoplasm
Where:
  CCDC59:TTF1 = complex of CCDC59, TTF1
References, PMID: 16630564, 12882447, 7597036
Leads to: step 9, step 2

Reaction 2: CCDC59:TTF1 binds SFTPC gene
Surfactant protein C (SFTPC) is a small hydrophobic surfactant protein that maintains surface tension in alveoli. In the nucleus, SFTPC is regulated by a key factor, transcription termination factor 1 (TTF1), bound to thyroid transcription factor 1-associated protein 26 (CCDC59 aka TAP26, BR22), to enhance TTF1-transactivated SFTPC promoter activity (Kelly et al. 1996, Whitsett & Glasser 1998, Yang et al. 2006).
Reaction: SFTPC gene + CCDC59:TTF1 => CCDC59:TTF1:SFTPC gene
Takes place in: nucleoplasm
Where:
  CCDC59:TTF1:SFTPC gene = complex of SFTPC gene, CCDC59:TTF1
References, PMID: 8636114, 16630564, 9813380
Leads to: step 3

Reaction 3: SFTPC gene produces pro-SFTPC protein
The human gene SFTPC produces surfactant protein C (SFTPC) (Whitsett & Glasser 1998, Kelly et al. 1996). The transcription complex transcription termination factor 1 and thyroid transcription factor 1-associated protein 26 (TTF1:CCDC59), enhances TTF1-transactivated SFTPC promoter activity.
Reaction: SFTPC gene [nucleoplasm] => pro-SFTPC(24-58) [endoplasmic reticulum membrane]
Activators (+): CCDC59:TTF1:SFTPC gene [nucleoplasm]
References, PMID: 8636114, 9813380
Leads to: step 4

Reaction 4: pro-SFTPC translocates from ER membrane to multivesicle body
Surfactant proteins (SFTPs) are trafficked from the ER membrane to lamellar bodies (LBs) via the multi-vesicle body (MVB). The pro-SFTPs B and C are cleaved here to produce functional SFTPs (Conkright et al. 2001).
Reaction: pro-SFTPC(24-58) [endoplasmic reticulum membrane] => pro-SFTPC(24-197) [multivesicular body lumen]
References, PMID: 11278984
Leads to: step 8, step 5

Reaction 5: NAPSA, CTSH, PGA3-5 cleave pro-SFTPB
In the multivesicular body, surfactant precursor protein pro-SFTPB is most likely proteolytically cleaved by napsin-A (NAPSA), cathepsin-H (CTSH) and pepsinogens 3-5 (PGA3-5) (Chuman et al. 1999, Fuchs & Gassen 1989, Athauda et al. 1989, Johansson et al. 1992). The resultant mature peptide SFTPB (chain 201-279) forms a dimeric, disulfide-linked protein (Johansson et al. 1992) and is trafficked to lamellar bodies.
Reaction: 2 H2O + pro-SFTPB => SFTPB(201-279) + SFTPB(25-200) + SFTPB(280-381)
Takes place in: multivesicular body lumen
Catalyst: SFTPB,C peptidases, peptidase activity (EC 3.4)
Where:
  SFTPB,C peptidases = any of CTSH, NAPSA, PGA3, PGA4, PGA5
  CTSH = complex of CTSH(98-105), CTSH(116-292), CTSH(293-335)
References, PMID: 2587265, 2515193, 1568474, 10580105
Leads to: step 6

Reaction 6: SFTPB dimerises
After pro-SFTPB is cleaved, the resultant mature peptide SFTPB (chain 201-279) forms a dimeric, disulfide linked protein (Johansson et al. 1992) and is trafficked to lamellar bodies.
Reaction: 2 SFTPB(201-279) => SFTPB dimer
Takes place in: multivesicular body lumen
Where:
  SFTPB dimer = complex of 2 SFTPB(201-279)
References, PMID: 1568474
Leads to: step 7

Reaction 7: SFTPB dimer,C translocate from multivesicle body to lamellar body
The mature surfactant proteins B dimer and C (SFTPB dimer and C) are translocated to lamellar bodies (LBs), ready for secretion (Whitsett et al. 2010). The mechanism of transport is unknown.
Reaction: SFTPB dimer [multivesicular body lumen] + SFTPC(24-58) [multivesicular body lumen] => SFTPC [lamellar body] + SFTPB dimer [lamellar body]
References, PMID: 19824815

Reaction 8: NAPSA, CTSH, PGA3-5 cleave pro-SFTPC
In the multivesicular body, surfactant precursor protein pro-SFTPC is most likely proteolytically cleaved by napsin-A (NAPSA), cathepsin-H (CTSH) and pepsinogens 3-5 (PGA3-5) (Chuman et al. 1999, Fuchs & Gassen 1989, Athauda et al. 1989, Johansson et al. 1988). The resultant mature peptide SFTPC (chain 24-58) is trafficked to lamellar bodies.
Reaction: H2O + pro-SFTPC(24-197) => SFTPC(24-58) + SFTPC(59-197)
Takes place in: multivesicular body lumen
Catalyst: SFTPB,C peptidases, peptidase activity (EC 3.4)
References, PMID: 3366248, 2587265, 2515193, 10580105

Reaction 9: CCDC59:TTF1 binds SFTPB gene
Surfactant proteins B (SFTPB) is a small hydrophobic surfactant protein that maintains surface tension in alveoli. In the nucleus, SFTPB is regulated by a key factor, transcription termination factor 1 (TTF1), bound to thyroid transcription factor 1-associated protein 26 (CCDC59 aka TAP26, BR22), to enhance TTF1-transactivated SFTPB promoter activity (Whitsett & Glasser 1998, Yang et al. 2006).
Reaction: SFTPB gene + CCDC59:TTF1 => CCDC59:TTF1:SFTPB gene
Takes place in: nucleoplasm
Where:
  CCDC59:TTF1:SFTPB gene = complex of SFTPB gene, CCDC59:TTF1
References, PMID: 16630564, 9813380
Leads to: step 10

Reaction 10: SFTPB gene produces pro-SFTPB protein
The human gene SFTPB produces surfactant protein B (SFTPB) (Whitsett & Glasser 1998, Yang et al. 2006). The transcription complex transcription termination factor 1 and thyroid transcription factor 1-associated protein 26 (TTF1:CCDC59), enhances TTF1-transactivated SFTPB promoter activity.
Reaction: SFTPB gene [nucleoplasm] => pro-SFTPB [endoplasmic reticulum membrane]
Activators (+): CCDC59:TTF1:SFTPB gene [nucleoplasm]
References, PMID: 16630564, 9813380
Leads to: step 11

Reaction 11: pro-SFTPB translocates from ER membrane to multivesicle body
Surfactant proteins (SFTPs) are trafficked from the ER membrane to lamellar bodies (LBs) via the multi-vesicle body (MVB). The pro-SFTPs B and C are cleaved here to produce functional SFTPs (Voorhout et al. 1992, Weaver et al. 1992).
Reaction: pro-SFTPB [endoplasmic reticulum membrane] => pro-SFTPB [multivesicular body lumen]
References, PMID: 1415726, 1636732

Reaction 12: GATA6 binds SFTPA genes
Transcription factor GATA-6 (GATA6) binds to a cis-acting element in the surfactant protein A1-3 (SFTPAs) gene promoters, activating the transcription of the genes (Bruno et al. 2000).
Reaction: GATA6 + SFTPA genes => GATA6:SFTPAs
Takes place in: nucleoplasm
Where:
  SFTPA genes = any of SFTA3 gene, SFTPA1 gene, SFTPA2 gene
  GATA6:SFTPAs = complex of GATA6, SFTPA genes
References, PMID: 10625644
Leads to: step 13

Reaction 13: SFTPA genes produce SFTPA proteins
Human SFTPA1, 2 and 3 produces the equivalent pulmonary surfactant-associated proteins A1, A2 and A3. Their function is to bind surfactant phospholipids and contribute to lowering the surface tension at the air-liquid interface in the alveoli (White et al. 1985, Flores et al. 1986, Schicht et al. 2014). Surfactant proteins A and D function as innate immunity molecules and inflammatory mediators in the lung (Silveyra & Floros 2013). Transcription factor GATA-6 (GATA6) can bind to a cis-acting element in the surfactant protein A (SFTPA) gene promoter, activating the transcriptional activity of the gene (Bruno et al. 2000). The final processed products for SFTPA1 and 2 are six sets of trimers (Haagsman et al. 1989).
Reaction: SFTPA genes [nucleoplasm] => SFTPAs [endoplasmic reticulum membrane]
Activators (+): GATA6:SFTPAs [nucleoplasm]
Where:
  SFTPAs = any of SFTPA1 18mer, SFTPA2 18mer, SFTA3
  SFTPA1 18mer = complex of 6 SFTPA1 trimer
  SFTPA1 trimer = complex of 3 SFTPA1
  SFTPA2 18mer = complex of 6 SFTPA2 trimer
  SFTPA2 trimer = complex of 3 SFTPA2
References, PMID: 10625644, 24743970, 3755136, 23069847, 2610270, 2995821
Leads to: step 14

Reaction 14: SFTPAs translocate from ER membrane to extracellular region
The pulmonary collectins, surfactant proteins A1, A2, A3 and D (SFTPAs, D), play important roles in innate host defense by binding and clearing invading microbes from the lung. They also influence surfactant homeostasis, contributing to the physical structures of lipids in the alveoli and to the regulation of surfactant function and metabolism. They are directly secreted from alveolar type II cells into the airway to function as part of the surfactant. The mechanism of secretion is unknown. Mutations in SFTPA2 disrupt protein structure and the defective protein is retained in the ER membrane (thus not secreted). Lack of SFTPA2 in surfactant contributes towards idiopathic pulmonary fibrosis (IPF; MIM:178500) (Wang et al. 2009). The mechanism of pathophysiology is unknown.
Reaction: SFTPAs [endoplasmic reticulum membrane] => SFTPAs [extracellular region]
References, PMID: 19100526
Leads to: step 15, step 18, step 25

Reaction 15: DMBT1 binds SFTPD 12mer, SFTPAs
Deleted in malignant brain tumors 1 protein (DMBT1 aka Gp-340, Hensin, salivary agglutinin) is a binding protein that could play a role in mucosal innate immunity. It is secreted into the broncho-alveolar surface lining fluid and in saliva. DMTB1 can bind surfactant proteins SFTPA and D in macrophage tissues, the resulting complex being able to interact with and agglutinate several Gram-negative and Gram-positive bacteria (Holmskov et al. 1999, Ligtenberg et al. 2001; reviews - Lightenberg et al. 2007, Madsen et al. 2010). DMBT1 has been proposed as a tumor suppressor gene candidate in human brain tumors. Two mutations, one of which resulted in an amino acid change (Q420H), occurred in glioblastomas (Mueller et al. 2002).
Reaction: SFTPD 12mer, SFTPAs + DMBT1 => DMBT1:SFTPD 12mer, SFTPAs
Takes place in: extracellular region
Where:
  SFTPD 12mer, SFTPAs = any of SFTPAs, SFTPD 12mer
  SFTPD 12mer = complex of 4 SFTPD trimer
  SFTPD trimer = complex of 3 SFTPD
  DMBT1:SFTPD 12mer, SFTPAs = complex of SFTPD 12mer, SFTPAs, DMBT1
References, PMID: 10485905, 20418254, 12185598, 11563989, 18020944

Reaction 16: ADORA2A,B bind Ade-Rib
Adenosine receptors A2a and A2b (ADORA2A and ADORA2B) bind extracellular adenosine (Ado-Rib) and are believed to play a role in regulating myocardial oxygen consumption and coronary blood flow (Peterfreund 1996). The A2A receptor is responsible for regulating myocardial blood flow by vasodilation of the coronary arteries, which increases blood flow to the myocardium, but may lead to hypotension. Just as in A1 receptors, this normally serves as a protective mechanism. A2B receptor work (Pierce KD et al, 1992) has lagged behind research in the other adenosine receptors.
Both ADORA receptors mediate their actions by coupling with the G protein alpha s subunit which activates adenylyl cyclase and increases intracellular cAMP concentrations. In surfactant physiology, the receptor:adenosine complex positively regulates surfactant export from lamellar bodies. (Cooper JA et al, 1995; Linden J et al, 1999). Adenosine deaminase (CECR1, ADA2) degrades extracellular adenosine (Ade-Rib), reducing or neutralising the positive regulatory effect of adenosine in surfactant export.
Reaction: Ade-Rib [extracellular region] + ADORA2A,B [plasma membrane] => ADORA2A,B:Ade-Rib [plasma membrane]
Where:
  Ade-Rib = adenosine
  ADORA2A,B = any of ADORA2B, ADORA2A
  ADORA2A,B:Ade-Rib = complex of Ade-Rib, ADORA2A,B
References, PMID: 8527267, 8522976, 1325798, 10496952
Leads on, in another pathway, to: ADORA2B:Ade-Rib binds heterometric G-protein Gs (in ADORA2B mediated anti-inflammatory cytokines production); Liganded Gs-activating GPCRs bind inactive heterotrimeric Gs (in G alpha (s) signalling events)

Reaction 17: SFTPB,C, PC, PG translocate from lamellar body to extracellular region
Surfactant-containing lamellar bodies (LBs) are secreted from alveolar type II cells. Regulation of this secretion process is mediated by three G protein-coupled receptor (GPCR)-mediated pathways; P2RY2 purinoreceptor pathway (Rice & Singleton 1986), beta2 adrenergic receptor (beta2AR) pathway (Dobbs & Mason 1979) and adenosine A2B pathway (Gilfillan & Rooney 1987). Activation of these GPCR pathways cause increases in second messengers, such as adenosine 3',5'-cyclic monophosphate (cAMP) or cytosolic Ca2+, and stimulation of downstream kinases such as protein kinase C that leads to surfactant secretion (Voyno-Yasenetskaya et al. 1991). The orphan receptor GPR116 can negatively mediate this secretory process as well as having a stimulatory effect on surfactant reuptake. Gpr116-deficient mice were found to have excessive secretion and accumulation of surfactant in their airspaces after birth (Yang et al. 2013, Bridges et al. 2013, Fukuzawa et al. 2013, Liebscher et al. 2014).
Reaction: SFTPC [lamellar body] + PC, PG [lamellar body] + SFTPB dimer [lamellar body] => SFTPB dimer [extracellular region] + SFTPC [extracellular region] + PC, PG [extracellular region]
Activators (+): ADRA2A,C:ADR,NAd [plasma membrane] | ADORA2A,B:Ade-Rib [plasma membrane] | P2RY2:ATP [plasma membrane]
Negative regulators: GPR116 (ADGRF5) [plasma membrane]
Where:
  PC, PG = any of PC, PG
  PC = 1,2-diacyl-sn-glycero-3-phosphocholine
  PG = 1,2-diacyl-sn-glycero-3-phospho-(1'-sn-glycerol)(1-)
  ADRA2A,C:ADR,NAd = complex of ADRA2A,C, ADR, NAd
  ADRA2A,C = any of ADRA2A, ADRA2C
  ADR, NAd = any of ADR, NAd
  ADR = (R)-adrenaline(1+)
  NAd = (R)-noradrenaline(1+)
  P2RY2:ATP = complex of ATP,UTP, P2RY2
  ATP,UTP = any of ATP, UTP
References, PMID: 3801783, 3037072, 23684610, 23590306, 1928448, 34631, 23922714, 25424900
Leads to: step 18

Reaction 18: CSF2RA:CSF2RB binds SFTPs
Surfactant catabolism by alveolar macrophages plays a small but critical part in surfactant recycling and metabolism. Upon ligand binding, granulocyte-macrophage colony-stimulating factor receptor (GM-CSF), a heterodimer of alpha (CSF2RA) and beta (CSF2RB) subunits (Hansen et al. 2008), initiates a signalling process that not only induces proliferation, differentiation and functional activation of hematopoietic cells but can also determine surfactant uptake into alveolar macrophages and its degradation via clathrin-coated vesicles. The exact mechanism of surfactant degradation in macrophages is poorly understood (Jain et al. 2005, Ikegami 2006). GM-CSF-deficiency can result in pulmonary alveolar proteinosis (PAP), a lung disease characterised by surfactant accumulation and lipid-engorged alveolar macrophages (Carey & Trapnell 2010).
Reaction: SFTPB dimer [extracellular region] + SFTPAs [extracellular region] + SFTPD 12mer [extracellular region] + SFTPC [extracellular region] + CSF2RA:CSF2RB [plasma membrane] => CSF2RA:CSF2RB:SFTPs [plasma membrane]
Where:
  CSF2RA:CSF2RB = complex of CSF2RB, CSF2RA
  CSF2RA:CSF2RB:SFTPs = complex of SFTPB dimer, SFTPAs, SFTPD 12mer, SFTPC, CSF2RA:CSF2RB
References, PMID: 20338813, 18692472, 16006481, 16423266
Leads to: step 19

Reaction 19: SFTPs translocate from extracellular region to clathrin-coated vesicle
Surfactant catabolism by alveolar macrophages plays a small but critical part in surfactant recycling and metabolism. Upon ligand binding, granulocyte-macrophage colony-stimulating factor receptor (GM-CSF), a heterodimer of alpha (CSF2RA) and beta (CSF2RB) subunits (Hansen et al. 2008), initiates a signalling process that not only induces proliferation, differentiation and functional activation of hematopoietic cells but can also determine surfactant uptake into alveolar macrophages and its degradation via clathrin-coated vesicles. The exact mechanism of surfactant degradation in macrophages is poorly understood (Jain et al. 2005, Ikegami 2006). GM-CSF-deficiency can result in pulmonary alveolar proteinosis (PAP), a lung disease characterised by surfactant accumulation and lipid-engorged alveolar macrophages (Carey & Trapnell 2010).
Reaction: CSF2RA:CSF2RB:SFTPs [plasma membrane] => SFTPB dimer [clathrin-coated endocytic vesicle] + SFTPAs [clathrin-coated endocytic vesicle] + SFTPD 12mer [clathrin-coated endocytic vesicle] + SFTPC [clathrin-coated endocytic vesicle] + CSF2RA:CSF2RB [plasma membrane]
References, PMID: 20338813, 18692472, 16006481, 16423266

Reaction 20: ABCA3 transports PC, PG from ER membrane to lamellar body
ATP-binding cassette sub-family A member 3 (ABCA3) plays an important role in the formation of pulmonary surfactant, probably by transporting phospholipids such as phosphatidylcholine (PC) and phosphatidylglycerol (PG) from the ER membrane to lamellar bodies (LBs). PC and PG are the major phospholipid constituents of pulmonary surfactant. LBs are the surfactant storage organelles of type II epithelial cells from where phospholipids can be secreted together with surfactant proteins (SFTPs) into the alveolar airspace (Klugbauer & Hofmann 1996, Yamano et al. 2001). Defects in ABCA3 are the cause of pulmonary surfactant metabolism dysfunction type 3 (SMDP3; MIM:610921) (Shulenin et al. 2004).
Reaction: PC, PG [endoplasmic reticulum membrane] + H2O [cytosol] + ATP [cytosol] => PC, PG [lamellar body] + ADP [cytosol] + Pi [cytosol]
Catalyst: ABCA3 [lamellar body membrane], lipid carrier activity
References, PMID: 11718719, 8706931, 15044640

Reaction 21: SFTPD gene produces SFTPD protein
The human gene SFTPD produces pulmonary surfactant-associated protein D. The final processed product is a 12mer consisting of four sets of SFTPD trimer (Rust et al. 1991, Lu et al. 1992, Hakansson et al. 1999). It is secreted into the pulmonary alveoli. In addition to its surfactant-related functions, SFTPD, like SFTPA, contributes to the lung's defense against inhaled pathogens and allergens by binding and clearing these entities from the lung (Lu et al. 1992, Crouch et al. 1993) (not annotated here).
Reaction: SFTPD gene [nucleoplasm] => SFTPD trimer [endoplasmic reticulum membrane]
References, PMID: 1339284, 8428971, 1898081, 10368295
Leads to: step 22

Reaction 22: SFTPD binds with itself to form SFTPD 12mer
The human gene SFTPD produces pulmonary surfactant-associated protein D. The final processed product is a 12mer consisting of four sets of SFTPD trimer (Rust et al. 1991, Lu et al. 1992, Hakansson et al. 1999). It is secreted into the pulmonary alveoli. In addition to its surfactant-related functions, SFTPD, like SFTPA, contributes to the lung's defense against inhaled pathogens and allergens by binding and clearing these entities from the lung.
Reaction: 4 SFTPD trimer => SFTPD 12mer
Takes place in: endoplasmic reticulum membrane
References, PMID: 1339284, 10368295, 1898081
Leads to: step 23

Reaction 23: SFTPD 12mer translocates from ER membrane to extracellular region
The pulmonary collectins, surfactant proteins A1, A2, A3 and D (SFTPAs, SFTPD 12mer), play important roles in innate host defense by binding and clearing invading microbes from the lung. They also influence surfactant homeostasis, contributing to the physical structures of lipids in the alveoli and to the regulation of surfactant function and metabolism. They are directly secreted from alveolar type II cells into the airway to function as part of the surfactant. The mechanism of secretion is unknown (Andreeva et al. 2007).
Reaction: SFTPD 12mer [endoplasmic reticulum membrane] => SFTPD 12mer [extracellular region]
References, PMID: 17496061

Reaction 24: ZDHHC2 transfers PALM from PALM-CoA to CKAP4
The palmitoyltransferase ZDHHC2 transfers a palmitoyl group (PALM) from the high energy donor palmitoyl-CoA (PALM-CoA) to cytoskeleton-associated protein 4 (CKAP4 aka p63). CKAP4 is thought to be a surfactant A binding protein on the surface of alveolar type II epithelial cells where it plays a role in bridging the plasma membrane to the cytoskeleton and in the reuptake of surfactant A. CKAP4 palmitoylation on the cysteine 100 residue by DHHC2 is required for its trafficking from the ER to the plasma membrane (Schweizer et al. 1993, Planey et al. 2009).
Reaction: PALM-CoA [cytosol] + CKAP4 [plasma membrane] => CoA-SH [cytosol] + PALM-C100-CKAP4 [plasma membrane]
Catalyst: ZDHHC2 [plasma membrane], palmitoyltransferase activity (EC 2.3.1)
Where:
  PALM-CoA = palmitoyl-CoA(4-)
  CoA-SH = coenzyme A(4-)
  PALM-C100-CKAP4: with S-palmitoyl-L-cysteine at 100
References, PMID: 8314870, 19144824
Leads to: step 25

Reaction 25: PALM-C100-CKAP4 binds SFTPAs
Alveolar surfactant is cleared by distinct pathways. Surfactant proteins (SFTPs) are reutilised by type II cells that internalise alveolar phospholipids destined for re-incorporation into LB for secretion. Alternatively, intra-alveolar or extracellular surfactant is degraded. A substantial portion of surfactant is reutilised (25-95%) in type II cells, promoted by SFTPA (the most abundant surfactant protein) via interaction with a high-affinity receptor present on the cell surface. A candidate for the SFTPA receptor detected on type II epithelial cells is cytoskeleton-associated protein 4 (CKAP4 aka p63), a reversibly palmitoylated transmembrane protein (PALM-C100-CKAP4), initially identified in the ER and Golgi apparatus (Bates 2010).
Reaction: SFTPAs [extracellular region] + PALM-C100-CKAP4 [plasma membrane] => PALM-C100-CKAP4:SFTPAs [plasma membrane]
Where:
  PALM-C100-CKAP4:SFTPAs = complex of SFTPAs, PALM-C100-CKAP4
References, PMID: 20054143
Leads to: step 26

Reaction 26: PALM-C100-CKAP4 transports SFTPAs from extracellular region to lamellar body
Alveolar surfactant is cleared by distinct pathways. Surfactant proteins (SFTPs) are reutilised by type II cells that internalise alveolar phospholipids destined for re-incorporation into LB for secretion or intra-alveolar or extracellular surfactant is degraded. A substantial portion of surfactant is reutilised (25-95%) in type II cells, promoted by SFTPA (the most abundant surfactant protein) via interaction with a high-affinity receptor present on the cell surface. A candidate for the SFTPA receptor detected on type II epithelial cells is cytoskeleton-associated protein 4 (CKAP4 aka p63), a reversibly palmitoylated transmembrane protein (PALM-C100-CKAP4), initially identified in the ER and Golgi apparatus (Bates 2010). SFTPA and CKAP4 seem to enter the cell as a unit since both are found in early endosomes. At what point SFTPA and CKAP4 separate or whether CKAP4 chaperones SFTPA to the lamellar body is currently unknown. The receptors for the other surfactant proteins (SFTPB, C, D) that are also recycled are not yet identified.
Reaction: PALM-C100-CKAP4:SFTPAs [plasma membrane] => PALM-C100-CKAP4:SFTPAs [lamellar body]
References, PMID: 20054143

Reaction 27: LMCD1 binds GATA6, sequestering it
The GATA transcription factors regulate gene expression in a variety of cell types including cardiovascular, pulmonary and hematopoietic tissues. LIM and cysteine-rich domains protein 1 (LMCD1) is a transcriptional cofactor that binds GATA6 and thus restricts its function by inhibiting its DNA-binding, resulting in repression of GATA6 transcriptional activation of downstream target genes (Rath et al. 2005).
Reaction: GATA6 + LMCD1 => LMCD1:GATA6
Takes place in: nucleoplasm
Where:
  LMCD1:GATA6 = complex of GATA6, LMCD1
References, PMID: 16199866

Reaction 28: CECRI deaminates Ade-Rib to Ino
Adenosine deaminase (CECR1, ADA2) degrades extracellular adenosine (Ade-Rib), a signaling molecule that controls a variety of cellular responses (Zavialov & Engstrom 2005). Extracellular adenosine can bind and activate four adenosine receptors (ADRs), triggering multiple intracellular processes leading to either cell activation or in suppression of cell function and cell death. ADA2 (and ADA1) decrease the local concentration of adenosine by catalysing the deamination of adenosine to inosine (Ino). ADA2 is dimeric, binding one Zn2+ ion per subunit (Zavialov et al. 2010).
Reaction: Ade-Rib + H2O => Ino + NH3
Takes place in: extracellular region
Catalyst: CECR1:Zn2+ dimer, adenosine deaminase activity (EC 3.5.4.4)
Where:
  Ino = inosine
  CECR1:Zn2+ dimer = complex of 2 CECR1:Zn2+
  CECR1:Zn2+ = complex of Zn2+, CECR1 (ADA2)
References, PMID: 20147294, 15926889

Reaction 29: Electrogenic Na+/Pi cotransport
SLC34A1 encodes Na+/Pi cotransporter (NaPi-IIa) which is expressed in the kidney in the renal proximal tubule (Magagnin et al. 1993). SLC34A2 encodes NaPi-IIb which is abundantly expressed in lung and to a lesser degree in tissues of epithelial origin including small intestine, pancreas, prostate, and kidney (Field et al. 1999). In the lung, SLC34A2 is expressed only in alveolar type II cells, which are responsible for surfactant production, so it is proposed that it uptakes liberated phosphate from the alveolar fluid for surfactant production. Both NaPi-IIa and NaPi-IIb cotransport inorganic phosphate (Pi) with three Na+ ions (electrogenic transport) (Forster et al. 1999, 2002).
Defects in SLC34A1 are the cause of hypophosphatemic nephrolithiasis/osteoporosis type 1 (NPHLOP1) (Prie et al. 2002). Defects in SLC34A2 are a cause of pulmonary alveolar microlithiasis, a rare disease characterised by the deposition of calcium phosphate microliths throughout the lung (Corut et al. 2006).
Reaction: 3 Na+ [extracellular region] + Pi [extracellular region] => 3 Na+ [cytosol] + Pi [cytosol]
Catalyst: SLC34A1,2 [plasma membrane], sodium:phosphate symporter activity
Where:
  SLC34A1,2 = any of SLC34A1, SLC34A2
References, PMID: 10198426, 10329428, 12379267, 12324554, 8327470, 16960801

Participating genes (30): ABCA3, ADA2, ADGRF5, ADORA2A, ADORA2B, ADRA2A, ADRA2C, CCDC59, CKAP4, CSF2RA, CSF2RB, CTSH, DMBT1, GATA6, LMCD1, NAPSA, P2RY2, PGA3, PGA4, PGA5, SFTA3, SFTPA1, SFTPA2, SFTPB, SFTPC, SFTPD, SLC34A1, SLC34A2, TTF1, ZDHHC2